MNXR109063: S-adenosyl-L-methionine:12-hydroxydihydrochelirubine 12-O-methyltransferase

Reaction: S-adenosyl-L-homocysteine + H(+) + dihydromacarpine = S-adenosyl-L-methionine + 12-hydroxydihydrochelirubine
Mass and charge balanced.
Compounds:
- S-adenosyl-L-homocysteine (MNXM1102167; chebi:57856), C14H20N6O5S, charge 0, SMILES NC1=NC=NC2=C1N=CN2[C@@H]1O[C@H](CSCC[C@H]([NH3+])C(=O)[O-])[C@@H](O)[C@H]1O
- H(+) (MNXM1; mnx:PROTON), H, charge 1, SMILES [H+]
- dihydromacarpine (MNXM2368; chebi:18029), C22H19NO6, charge 0, SMILES COC1=CC2=C(OCO2)C2=C1C1=CC(OC)=C3C=C4OCOC4=CC3=C1N(C)C2
- S-adenosyl-L-methionine (MNXM1363767; chebi:59789), C15H23N6O5S, charge 1, SMILES C[S+](CC[C@H]([NH3+])C(=O)[O-])C[C@H]1O[C@@H](N2C=NC3=C2N=CN=C3N)[C@H](O)[C@@H]1O
- 12-hydroxydihydrochelirubine (MNXM2312; chebi:15716), C21H17NO6, charge 0, SMILES COC1=CC2=C(OCO2)C2=C1C1=C(C3=C(C=C4OCOC4=C3)C(O)=C1)N(C)C2
EC numbers: 2.1.1.120 (12-hydroxydihydrochelirubine 12-O-methyltransferase)

The same reaction in each source database:
- KEGG R04705 (S-adenosyl-L-methionine:12-hydroxydihydrochelirubine 12-O-methyltransferase): S-Adenosyl-L-methionine + 12-Hydroxydihydrochelirubine <=> S-Adenosyl-L-homocysteine + Dihydromacarpine + H+
- MetaCyc 2.1.1.120-RXN: S-adenosyl-L-methionine + 12-hydroxydihydrochelirubine => H+ + S-adenosyl-L-homocysteine + dihydromacarpine
- Rhea 21092: 12-hydroxydihydrochelirubine + S-adenosyl-L-methionine = dihydromacarpine + S-adenosyl-L-homocysteine + H(+)
- ModelSEED rxn03219 (S-Adenosyl-L-methionine:12-hydroxydihydrochelirubine 12-O-methyltransferase; 12-O-methyltransferase; 12-hydroxydihydrochelirubine 12-O-methyltransferase; R04705; S-Adenosyl-L-methionine:12-hydroxydihydrochelirubine; S-adenosyl-L-methionine:12-hydroxydihydrochelirubine 12-O-methyltransferase): S-Adenosyl-L-methionine + 12-Hydroxychelirubine = S-Adenosyl-homocysteine + H+ + Dihydromacarpine
